Kcnma1 (MGI:MGI:99923)
GO-CAM causal activity model. Organism: Mus musculus.

Annotated activities:
- Kcnma1 has calcium-activated potassium channel activity [direct assay: PMID 16081418, PMID 16306267]
- Kcnma1 has calcium-activated potassium channel activity; occurs in detrusor muscle of bladder; occurs in smooth muscle cell [mutant phenotype: PMID 15184377]
- Kcnma1 has identical protein binding [direct assay: PMID 17303127]
- Kcnma1 has large conductance calcium-activated potassium channel activity; occurs in acinar cell; occurs in parotid gland [mutant phenotype: PMID 16873365]
- Kcnma1 acts causally upstream of or within regulation of membrane potential (occurs in organ of Corti) [mutant phenotype: PMID 16763026]
- Kcnma1 acts causally upstream of or within circadian rhythm (occurs in suprachiasmatic nucleus) [mutant phenotype: PMID 16845385]
- Kcnma1 acts causally upstream of or within neuronal action potential (occurs in suprachiasmatic nucleus) [mutant phenotype: PMID 16845385]
- Kcnma1 acts causally upstream of or within response to hypoxia [direct assay: PMID 16306267]
- Kcnma1 acts causally upstream of or within locomotor rhythm [mutant phenotype: PMID 16845385]
- Kcnma1 acts causally upstream of or within inner ear auditory receptor cell differentiation (occurs in organ of Corti; results in acquisition of features of cochlear outer hair cell) [mutant phenotype: PMID 17074442]
- Kcnma1 acts causally upstream of or within micturition [mutant phenotype: PMID 15184377]
- Kcnma1 acts causally upstream of or within cell maturation (occurs in organ of Corti; results in maturation of cochlear outer hair cell) [mutant phenotype: PMID 15328414]
- Kcnma1 acts causally upstream of or within sensory perception of sound [mutant phenotype: PMID 15328414]
- Kcnma1 acts causally upstream of or within chemical synaptic transmission (occurs in deep cerebellar nucleus) [mutant phenotype: PMID 15194823]
- Kcnma1 acts causally upstream of or within potassium ion transport [direct assay: PMID 10517674]
- Kcnma1 acts causally upstream of or within regulation of membrane potential [direct assay: PMID 7687074]
- Kcnma1 acts causally upstream of or within cell maturation (occurs in organ of Corti; results in maturation of Deiter's cell) [mutant phenotype: PMID 15328414]
- Kcnma1 acts causally upstream of or within regulation of aldosterone metabolic process [mutant phenotype: PMID 17122062]
- Kcnma1 acts causally upstream of or within relaxation of vascular associated smooth muscle (occurs in artery) [mutant phenotype: PMID 15867178]
- Kcnma1 acts causally upstream of or within not sensory perception of sound [mutant phenotype: PMID 17135251]
- Kcnma1 acts causally upstream of or within negative regulation of cell volume (occurs in parotid gland; occurs in acinar cell) [mutant phenotype: PMID 16873365]
- Kcnma1 acts causally upstream of or within smooth muscle contraction involved in micturition [mutant phenotype: PMID 15827347]
- Kcnma1 acts causally upstream of or within neuromuscular process controlling balance [mutant phenotype: PMID 15194823]
- Kcnma1 acts causally upstream of or within regulation of membrane potential (occurs in cerebellum) [mutant phenotype: PMID 15194823]
- Kcnma1 acts causally upstream of or within vasodilation [mutant phenotype: PMID 15867178]
- Kcnma1 acts causally upstream of or within eye blink reflex [mutant phenotype: PMID 15194823]
- Kcnma1 acts causally upstream of or within adult walking behavior [mutant phenotype: PMID 15194823]
- Kcnma1 acts causally upstream of or within saliva secretion [genetic interaction: PMID 16873365]
- Kcnma1 has potassium channel activity; occurs in acinar cell; occurs in parotid gland [genetic interaction: PMID 16873365]
- Kcnma1 has potassium channel activity; occurs in cochlear inner hair cell; occurs in organ of Corti [mutant phenotype: PMID 17135251]
- Kcnma1 has voltage-gated potassium channel activity [direct assay: PMID 16081418, PMID 7687074]
- Kcnma1 has voltage-gated potassium channel activity; occurs in detrusor muscle of bladder; occurs in smooth muscle cell [mutant phenotype: PMID 15184377]
Other statements:
- Kcnma1 (located in apical plasma membrane (part of cochlear inner hair cell; part of organ of Corti)) [direct assay: PMID 17135251]
- Kcnma1 (located in cytoplasm (part of smooth muscle cell; part of myometrium inner circular smooth muscle layer)) [direct assay: PMID 12952984]
- Kcnma1 (located in endoplasmic reticulum) [direct assay: PMID 17303127]
- Kcnma1 (located in external side of plasma membrane) [direct assay: PMID 17303127]
- Kcnma1 (located in membrane (part of parotid gland; part of acinar cell)) [direct assay: PMID 12388098]
- Kcnma1 (located in membrane) [curator inference: PMID 7687074]
- Kcnma1 (located in plasma membrane (part of myometrium inner circular smooth muscle layer; part of smooth muscle cell)) [direct assay: PMID 12952984]
- Kcnma1 (located in plasma membrane) [direct assay: PMID 10517674]
- Kcnma1 (located in postsynaptic membrane (part of organ of Corti; part of cochlear outer hair cell)) [direct assay: PMID 15328414]
- Kcnma1 (located in terminal bouton (part of cochlear outer hair cell; part of organ of Corti)) [direct assay: PMID 15328414]
- Kcnma1 (part of voltage-gated potassium channel complex) [genetic interaction: PMID 12388098]
- large conductance calcium-activated potassium channel activity (occurs in parotid gland) [direct assay: PMID 12388098]